Reaction: cholate [side 1] + H(+) [side 2] + ADP [side 2] + phosphate [side 2] = cholate [side 2] + ATP [side 2] + H2O [side 2]
Mass and charge balanced. Transport between compartments.
Compounds:
- cholate (MNXM1371683; chebi:29747), C24H39O5, charge -1, SMILES C[C@H](CCC(=O)[O-])[C@H]1CC[C@H]2[C@@H]3[C@H](O)C[C@@H]4C[C@H](O)CC[C@]4(C)[C@H]3C[C@H](O)[C@]12C
- H(+) (MNXM1; mnx:PROTON), H, charge 1, SMILES [H+]
- ADP (MNXM40333; chebi:456216), C10H12N5O10P2, charge -3, SMILES NC1=NC=NC2=C1N=CN2[C@@H]1O[C@H](COP(=O)([O-])OP(=O)([O-])[O-])[C@@H](O)[C@H]1O
- phosphate (MNXM9; chebi:43474), HO4P, charge -2, SMILES [H]OP(=O)([O-])[O-]
- ATP (MNXM3; chebi:30616), C10H12N5O13P3, charge -4, SMILES NC1=NC=NC2=C1N=CN2[C@@H]1O[C@H](COP(=O)([O-])OP(=O)([O-])OP(=O)([O-])[O-])[C@@H](O)[C@H]1O
- H2O (WATER; mnx:WATER), H2O, charge 0, SMILES [H]O[H]

The same reaction in each source database:
- BiGG: ADP C10H12N5O10P2 [cytosol] + H+ [cytosol] + Phosphate [cytosol] + Cholate c [extracellular] = ATP C10H12N5O13P3 [cytosol] + H2O H2O [cytosol] + Cholate c [cytosol]
- MetaCyc: cholate [inside] + ATP [inside] + H2O [inside] = cholate [outside] + ADP [inside] + phosphate [inside] + H+ [inside]
- VMH: Water [cytosol] + ATP [cytosol] + Cholate [cytosol] => h [cytosol] + ADP [cytosol] + hydrogenphosphate [cytosol] + Cholate [extracellular]

Names: ABC bile acid transporter
EC numbers: 7.6.2
Source identifiers: BiGG CHOLATEt3, MetaCyc TRANS-RXN-483, VMH CHOLATEt3
MetaNetX MNXR96696
